Organism: Enterobacteriales
Source: RegPrecise 3
Regulator type: Transcription factor
Regulation mode: activator
Genomes: Salmonella typhimurium LT2 (2 genes); Klebsiella pneumoniae subsp. pneumoniae MGH 78578 (8 genes); Citrobacter koseri ATCC BAA-895 (6 genes); Edwardsiella tarda EIB202 (2 genes); Escherichia coli str. K-12 substr. MG1655 (7 genes)
Most common sites: ATGCCCGAATTAAATTATTGCCACGAAAACGGGCAG, TTGCCCGTTTTAAAAAATATTATTAAGAGCGGGCAT, ATGCCCGTTTACGGCAGATTCGTCGCAAACGGGCAA, TTGCCCGTTTTCCACGATATATATTCATTCGGTCAT, ATGACCGAATGAATATATATCGTGGAAAACGGGCAA, ATGCCCGCTTGATGAAATATTATTAAGAACGGGCAT

Regulated gene orthologs, most conserved first:
- fucA (L-fuculose phosphate aldolase (EC 4.1.2.17)): 5 of 5 genomes (STM2974, KPN_03151, CKO_04159, ETAE_0293, b2800)
- fucO (Lactaldehyde reductase (EC 1.1.1.77)): 4 of 5 genomes (STM2973, KPN_03150, ETAE_0294, b2799)
- fucP (L-fucose transporter): 3 of 5 genomes (KPN_03152, CKO_04160, b2801)
- fucI (L-fucose isomerase (EC 5.3.1.25)): 3 of 5 genomes (KPN_03153, CKO_04161, b2802)
- fucK (L-fuculokinase (EC 2.7.1.51)): 3 of 5 genomes (KPN_03154, CKO_04163, b2803)
- aldA (Aldehyde dehydrogenase A (EC 1.2.1.22) / Glycolaldehyde dehydrogenase (EC 1.2.1.21)): 2 of 5 genomes (KPN_01501, CKO_01448)
- fucU (L-fucose mutarotase): 2 of 5 genomes (KPN_03155, b2804)
- fucR (L-fucose operon activator): 2 of 5 genomes (KPN_03156, b2805)

Regulog: FucR - Enterobacteriales
Biological process: Fucose utilization
Effector: L-fuculose-1-phosphate
Regulator family: DeoR
